MNXR164564: reaction in the MetaNetX namespace

Reaction: germacra-1(10),4,11(13)-trien-12-oate + a reduced flavin + O2 = an oxidized flavin + 8alpha-hydroxygermacra-1(10),4,11(13)-trien-12-oate + H2O
Not balanced or not checked.
Compounds:
- germacra-1(10),4,11(13)-trien-12-oate (MNXM1830; chebi:61301), C15H21O2, charge -1, SMILES C=C(C(=O)[O-])[C@H]1C/C=C(\C)CC/C=C(\C)CC1
- a reduced flavin (MNXM728238; chebi:62787), C12H11N4O2*, charge 0, SMILES [*]N1C2=CC(C)=C(C)C=C2NC2=C1NC(=O)NC2=O
- O2 (MNXM735438; chebi:15379), O2, charge 0, SMILES O=O
- an oxidized flavin (MNXM729100; chebi:60531), C12H8N4O2*, charge -1, SMILES [*]N1C2=CC(C)=C(C)C=C2N=C2C(=O)[N-]C(=O)N=C21
- 8alpha-hydroxygermacra-1(10),4,11(13)-trien-12-oate (MNXM746741; chebi:142490), C15H21O3, charge -1, SMILES C=C(C(=O)[O-])[C@H]1C/C=C(\C)CC/C=C(\C)C[C@@H]1O
- H2O (WATER; mnx:WATER), H2O, charge 0, SMILES [H]O[H]

The same reaction in each source database:
- MetaCyc RXN-20049: germacra-1(10),4,11(13)-trien-12-oate + a reduced [NADPH-hemoprotein reductase] + dioxygen => 8alpha-hydroxy-germacra-1(10),4,11(13)-trien-12-oate + an oxidized [NADPH-hemoprotein reductase] + H2O
